Organism: Enterobacter sp. (strain 638)

Sub-pathway: glycine from L-serine
Step 1 of 1: Serine hydroxymethyltransferase, gene glyA (Ent638_3036), UniProt A4WDC0, EC 2.1.2.1
  (6R)-5,10-methylene-5,6,7,8-tetrahydrofolate + glycine + H2O = (6S)-5,6,7,8-tetrahydrofolate + L-serine [RHEA:15481]
  Cofactors: pyridoxal 5'-phosphate
  Location: Cytoplasm
  Evidence for the pathway: by sequence model

Pathway: glycine biosynthesis (amino-acid biosynthesis) in Enterobacter sp. (strain 638).
